MNXR120611: 3,15-acetyldeoxynivalenol 3-esterase

Reaction: 3,15-acetyldeoxynivalenol + H2O = 15-acetyldeoxynivalenol + H(+) + acetate
Mass and charge balanced.
Compounds:
- 3,15-acetyldeoxynivalenol (MNXM163176; metacycM:CPD-18418), C19H24O8, charge 0, SMILES CC(=O)OC[C@]12[C@H](O)C(=O)C(C)=C[C@H]1O[C@@H]1[C@H](OC(C)=O)C[C@@]2(C)C12CO2
- H2O (WATER; mnx:WATER), H2O, charge 0, SMILES [H]O[H]
- 15-acetyldeoxynivalenol (MNXM164059; metacycM:CPD-18420), C17H22O7, charge 0, SMILES CC(=O)OC[C@]12[C@H](O)C(=O)C(C)=C[C@H]1O[C@@H]1[C@H](O)C[C@@]2(C)C12CO2
- H(+) (MNXM1; mnx:PROTON), H, charge 1, SMILES [H+]
- acetate (MNXM26; chebi:30089), C2H3O2, charge -1, SMILES CC(=O)[O-]
EC numbers: 3.1.1

The same reaction in each source database:
- MetaCyc RXN-17046 (3,15-acetyldeoxynivalenol 3-esterase): 3,15-acetyldeoxynivalenol + H2O => 15-acetyldeoxynivalenol + acetate + H+
- ModelSEED rxn41122 (3,15-acetyldeoxynivalenol 3-esterase): H2O + 3,15-acetyl-deoxynivalenol = Acetate + H+ + 15-ADON
